Valine (cpd15141) in ModelSEED biochemistry

formula C5H11NO2, charge 0, mass 117.0; SMILES CC(C)C([NH3+])C(=O)[O-]; InChIKey KZSNJWFQEVHDMF-UHFFFAOYSA-N

KEGG C16436

Formed in:
- L-Glutamate + 3-Methyl-2-oxobutanoate <=> 2-Oxoglutarate + Valine (rxn33935, EC 2.6.1.42)
- ADP [inside] + Valine [outside] => ATP [inside] + Valine [inside] (rxn34104)
- ADP [inside] + Valine [inside] => ATP [inside] + Valine [outside] (rxn34105)
Consumed in:
- H+ [outside] + Valine [outside] <=> H+ [inside] + L-Valine [inside] (rxn11190)
- 3MOP + Valine <=> 3-Methyl-2-oxobutanoate + Isoleucine (rxn33938, EC 2.6.1.32)
- Pyruvate + Valine <=> 3-Methyl-2-oxobutanoate + Alanine (rxn33939, EC 2.6.1.66)